# roniciclib
Type: synthetic organic

Targets:
cyclin dependent kinase 1 [CDK1] (inhibitor, inhibition; pIC50 8.1; human; PMID 23671017)
cyclin dependent kinase 2 [CDK2] (inhibitor, inhibition; pIC50 8.1; human; PMID 23671017)